A compound

[Properties]
* Formula: C11H20O5S
* Exact mass: 264.1031
* Mol weight: 264.34

[Reactions]
* 2-Oxo-8-methylthiooctanoic acid + Acetyl-CoA + H2O <=> this compound + CoA (R08640, EC 2.3.3.17)
* this compound <=> 3-(6'-Methylthio)hexylmalic acid (R08641, EC 4.2.1.170)

[Pathways]
* 2-Oxocarboxylic acid metabolism (map01210)

Name of this compound: 2-(6'-Methylthio)hexylmalic acid
KEGG compound C17226
Also called: 2-(6'-Methylthio)hexylmalate

[Cross-references]
* PubChem: 96023634
* ChEBI: 80972
* KNApSAcK: C00007653
* J-GLOBAL: J2.806.057B
